Pathway figure: Plausible biosynthetic pathway of tetramers produced via the 8–8′, 8–10′(14′) and 3–8′ crossed coupling of the two molecules of 5
Paper: Resveratrol oligomer structure in Dipterocarpaceaeous plants. Tetsuro Ito. J Nat Med. 2020;74(4):619-637. PMC7456419, F4
